iYali: Alkane metabolism
Organism: Yarrowia lipolytica
12 reactions and 13 genes.

1. alkane oxidase (C10) (y300003)
   decane + H+ + NADPH + oxygen -> decanol + H2O + NADP(+)  (cytoplasm)
   Genes: YALI0E25982g or YALI0B13816g
   Note: Manual curation from iYali4

2. long-chain alcohol dehydrogenase (C10) (y300004)
   decanol + H2O + 2 NAD <-> decanal + 2 H+ + 2 NADH  (cytoplasm)
   Genes: YALI0F09603g or YALI0D25630g or YALI0E07787g or YALI0A16379g or YALI0E15818g or YALI0D02167g or YALI0A15147g or YALI0E07766g
   Note: Manual curation from iYali4

3. long-chain aldehyde dehydrogenase (C10) (y300025), EC 1.2.1.48
   decanal + H2O + NAD -> decanoate + 2 H+ + NADH  (cytoplasm)
   Genes: YALI0F09603g or YALI0D25630g or YALI0E07787g or YALI0A16379g or YALI0E15818g or YALI0D02167g or YALI0A15147g or YALI0E07766g
   Note: Manual curation from iYali4

4. long-chain aldehyde dehydrogenase (C16) (y300027), EC 1.2.1.48
   decanal + H2O + NAD -> decanoate + 2 H+ + NADH  (cytoplasm)
   Genes: YALI0F09603g or YALI0D25630g or YALI0E07787g or YALI0A16379g or YALI0E15818g or YALI0D02167g or YALI0A15147g or YALI0E07766g
   Note: Manual curation from iYali4

5. long-chain alcohol oxidase (C10) (y300022), EC 1.1.3.20
   decanol + oxygen -> decanal + hydrogen peroxide  (cytoplasm)
   Genes: YALI0B14014g
   Note: Manual curation from iYali4

6. alkane oxidase (C12) (y300005)
   dodecane + H+ + NADPH + oxygen -> dodecanol + H2O + NADP(+)  (cytoplasm)
   Genes: YALI0B01848g or YALI0B13816g
   Note: Manual curation from iYali4

7. long-chain alcohol dehydrogenase (C12) (y300006)
   dodecanol + H2O + 2 NAD <-> dodecanal + 2 H+ + 2 NADH  (cytoplasm)
   Genes: YALI0F09603g or YALI0D25630g or YALI0E07787g or YALI0A16379g or YALI0E15818g or YALI0D02167g or YALI0A15147g or YALI0E07766g
   Note: Manual curation from iYali4

8. long-chain aldehyde dehydrogenase (C12) (y300026), EC 1.2.1.48
   dodecanal + H2O + NAD -> decanoate + 2 H+ + NADH  (cytoplasm)
   Genes: YALI0F09603g or YALI0D25630g or YALI0E07787g or YALI0A16379g or YALI0E15818g or YALI0D02167g or YALI0A15147g or YALI0E07766g
   Note: Manual curation from iYali4

9. long-chain alcohol oxidase (C12) (y300023), EC 1.1.3.20
   dodecanol + oxygen -> dodecanal + hydrogen peroxide  (cytoplasm)
   Genes: YALI0B14014g
   Note: Manual curation from iYali4

10. alkane oxidase (C16) (y300007)
   hexadecane + H+ + NADPH + oxygen -> hexadecanol + H2O + NADP(+)  (cytoplasm)
   Genes: YALI0B01848g or YALI0B13816g or YALI0F01320g
   Note: Manual curation from iYali4

11. long-chain alcohol dehydrogenase (C16) (y300008)
   hexadecanol + H2O + 2 NAD <-> hexadecanal + 2 H+ + 2 NADH  (cytoplasm)
   Genes: YALI0F09603g or YALI0D25630g or YALI0E07787g or YALI0A16379g or YALI0E15818g or YALI0D02167g or YALI0A15147g or YALI0E07766g
   Note: Manual curation from iYali4

12. long-chain alcohol oxidase (C16) (y300024), EC 1.1.3.20
   hexadecanol + oxygen -> hexadecanal + hydrogen peroxide  (cytoplasm)
   Genes: YALI0B14014g
   Note: Manual curation from iYali4

Genes: YALI0E25982g, YALI0B13816g, YALI0F09603g, YALI0D25630g, YALI0E07787g, YALI0A16379g, YALI0E15818g, YALI0D02167g, YALI0A15147g, YALI0E07766g, YALI0B01848g, YALI0F01320g, YALI0B14014g